Mechanism of TNTs formation and transfer
Mitochondria transfer: intercellular communication and tumor microenvironment dynamics. Manru Zhang, et al. Cell Commun Signal. 2026;24(NA). PMC13151096, F1

The mechanism of TNTs formation and transfer. This figure summarizes three major synergistic mechanisms regulating TNTs formation: the membrane dynamics module (Rab cascade reaction and PI4P metabolism-driven membrane extension), the cytoskeletal remodeling module (Rac1/Cdc42-WAVE2/WASP pathway-mediated actin reorganization), and the transport and regulation module (Miro1-mediated mitochondrial transport and p53-mTOR response to stress signals). These modules are interconnected through calcium signaling, phosphorylation cycles, and molecular adaptation, collectively coordinating the structural assembly, stability maintenance, and material transport functions of TNTs

Text mining of the figure suggests these Homo sapiens genes: RAB11A, WNT5A, WNT7A, RAB8A, RAB35, CDC42, ARF6, CAT, ACAP2, MYO19, TRAK2, TRAK1, KIF15, EPS8, MTOR, RALGPS2, EGFR, VASP
